Pathway figure: Ectonucleotidases as bridge between the ATP and adenosine world: reflections on Geoffrey Burnstock
Paper: Ectonucleotidases as bridge between the ATP and adenosine world: reflections on Geoffrey Burnstock. Jürgen Schrader. Purinergic Signal. 2022 Jun;18(2):193-198. PMC9123149, F2
Possible Homo sapiens genes, matched automatically to the figure's text: CD38, ENPP1, ADO, ADA

Caption: Schematic outline of the main extracellular and intracellular pathways catalyzing the breakdown of ATP/NAD to adenosine. During normoxic conditions, most cells within a tissue release ATP and NAD into the interstitial space, particularly when stimulated. This involves various transmembrane transporters. Adenosine formed by CD73 can be removed by cellular reuptake (equilibrative and concentrative nucleoside transporter proteins ENTs and CNTs, respectively) and deamination to inosine (ADA = ecto-adenosine deaminase bound to CD26) and further to hypoxanthin. Note, that aside of CD39, ATP can be directly degraded to AMP by action of ectonucleotide pyrophosphatase/phosphodiesterase I (ENPP1). CD38 is transmembrane glycoprotein that hydrolyzes extracellular NAD to adenosine diphosphate ribose (ADPR) which is further converted to AMP by ENPP1 (alternative adenosine forming pathway). During tissue hypoxia, intracellular adenosine becomes strongly elevated by the concerted action of elevated substrate AMP levels and inhibition of adenosine kinase (AK) which interferes with the “futile” metabolic cycle between AMP and adenosine involving cytosolic 5′-ncleotidase (5′-NT). Adenosine can also be formed by the cellular transmethylation pathway [S-adenosyl-methionine (SAM) → S-adenosyl-homocysteine (SAH) involving SAH-hydrolase (SAHH)]; however, the input of this pathway to adenosine formation is generally only small. Cellular crosstalk refers to the fact that within an intact tissue, the extracellular concentration of various purine compounds is finally determined by the release of ATP and ectoenzyme activities of all cell types, which form the interstitial fluid space in a living tissue
